Regulator: SIRT1 (sirtuin 1) (part 1 of 3)
Species: Homo sapiens
Database: CollecTRI2
Regulator class: transcription cofactor
Content: signed links from curated resources and from text mining of abstracts (ExTRI2); counts in brackets are statements of an increase or a decrease

Activated targets (342):
- BUB1: ExTRI2 (2 up, 0 down); PMID 24743044
- HYOU1: ExTRI2, TRRUST, SIGNOR (5 up, 0 down); PMID 22564731
- NTF4 (neurotrophin 4): ExTRI2; PMID 37704750
- FFAR1: ExTRI2; PMID 35018806
- SMO: ExTRI2; PMID 28957797
- GADD45A: ExTRI2 (2 up, 1 down); PMID 22430142, 18069916, 21196578
- ACADL: ExTRI2; PMID 37219362
- BMP2: ExTRI2 (2 up, 0 down); PMID 30125963
- FCER2: ExTRI2; PMID 28966618
- ADIPOR2: ExTRI2 (3 up, 0 down); PMID 21194380, 29350417, 27286657
- HSF1: ExTRI2, TRRUST (9 up, 4 down); PMID 23349863, 19229036, 21121893, 24878874, 26416354, 24020008, 26530275, 30455644 and 4 more
- ERBB3: ExTRI2; PMID 34010730
- KLF2: ExTRI2 (6 up, 2 down); PMID 19815564, 22262770, 22987017, 35747159, 35301252
- ARNT: ExTRI2; PMID 24726500
- FNDC5: ExTRI2 (6 up, 0 down); PMID 35708276, 30797155, 30692222, 36835539
- NMNAT2: ExTRI2; PMID 33854178
- NOS1: ExTRI2; PMID 30236872
- DIO2: ExTRI2 (2 up, 0 down); PMID 30873124
- CD274: ExTRI2; PMID 35344811
- DUSP16: ExTRI2; PMID 27771463
- ATG14: ExTRI2; PMID 38006398
- POLD1: ExTRI2; PMID 29807012
- MAT2B: ExTRI2; PMID 23814050
- FTH1: ExTRI2; PMID 38147776, 37308056
- PPARGC1A: ExTRI2, GOA, SIGNOR, Pavlidis2021 (105 up, 13 down); PMID 23142079, 21633182, 19553684, 21241768, 34251648, 32377728, 33743428, 25333348 and 144 more
- DHODH: ExTRI2 (2 up, 0 down); PMID 38042225
- RUNX2: ExTRI2 (17 up, 2 down); PMID 28542607, 32111067, 21713995, 27367673, 22447223, 30696833, 35032339, 28975701 and 8 more
- MLYCD: ExTRI2 (2 up, 0 down); PMID 23211317
- PRKAA2: ExTRI2 (11 up, 1 down); PMID 34817332, 25782776, 22363635, 21743036, 24535859, 24614171, 24530742, 20693263 and 4 more
- CD24 (CD24 molecule): ExTRI2 (4 up, 0 down); PMID 33046442, 37311988
- KRAS: ExTRI2 (5 up, 1 down); PMID 27515134, 25894374, 37779142
- USP31: ExTRI2; PMID 34184746
- EGFR: ExTRI2 (3 up, 0 down); PMID 27186285, 22796440, 34270373
- EREG: ExTRI2; PMID 32210296
- BCL2: ExTRI2 (17 up, 6 down); PMID 23299244, 29383100, 23673452, 33101469, 25521501, 37461687, 34711685, 28928469 and 20 more
- HMGCR: ExTRI2 (6 up, 0 down); PMID 34600072, 21212096, 24924687, 31555133, 26329673, 26898440, 29718709, 25119660
- MME: ExTRI2; PMID 37704750
- UCP1: ExTRI2 (13 up, 4 down); PMID 28481291, 27670404, 20228935, 34122060, 34421358, 30290274, 28338809, 22956852 and 6 more
- BNIP2: ExTRI2; PMID 21130087
- WDTC1: ExTRI2; PMID 35738524
- STAT5A: ExTRI2; PMID 37544742
- APOA1: ExTRI2; PMID 36206595
- CYP19A1: ExTRI2 (4 up, 6 down); PMID 23340254, 35538794, 27117143, 30409902, 32059481
- OTX2: ExTRI2; PMID 27732856
- DOT1L: ExTRI2; PMID 29366775
- LCN2: ExTRI2 (6 up, 0 down); PMID 29634925, 35720180, 33854178
- ABCC3: ExTRI2; PMID 31587155
- ATP2A2: ExTRI2 (6 up, 3 down); PMID 20008278, 31778646, 36001411, 37270127, 32342656, 35093467, 25239805, 35594380
- MAT2A (methionine adenosyltransferase 2A): ExTRI2; PMID 29021282
- FOXA2: ExTRI2; PMID 24875183
- FOXC2: ExTRI2; PMID 30873124
- PINK1: ExTRI2 (7 up, 0 down); PMID 37144632, 34602075, 35305383, 34288093, 35132913, 37632551
- CXCL3: ExTRI2; PMID 34099590
- OXT: ExTRI2; PMID 30389922
- INS: ExTRI2 (6 up, 2 down); PMID 31993545, 24330680, 26354378, 23445543, 28128062, 22762724, 31799723, 25193706 and 3 more
- TNFSF11: ExTRI2; PMID 20803525
- FLG: ExTRI2 (5 up, 1 down); PMID 28761287, 25445829
- LSS: ExTRI2; PMID 31555133
- RAPGEF3: ExTRI2 (2 up, 0 down); PMID 29341416, 30581279
- HMOX1: ExTRI2 (38 up, 3 down); PMID 34829709, 37433399, 37030624, 30040951, 27255945, 28588027, 34774993, 29309760 and 30 more
- RICTOR (RPTOR independent companion of MTOR complex 2): ExTRI2; PMID 21965330
- SHH (sonic hedgehog signaling molecule): ExTRI2 (2 up, 0 down); PMID 28957797, 33772412
- DVL1: ExTRI2 (2 up, 0 down); PMID 20439735, 24897117
- FGF21: ExTRI2 (15 up, 3 down); PMID 21502324, 31173165, 33073318, 34045876, 36174877, 35228549, 24184811, 26379627 and 10 more
- ADAM10: ExTRI2 (10 up, 3 down); PMID 27532339, 20655472, 22327552, 21349442, 30887246, 19650880, 24903973, 31663252 and 5 more
- LDHA (lactate dehydrogenase A): ExTRI2 (2 up, 1 down); PMID 21807113, 37195614, 38176954, 34222486
- LPIN1: ExTRI2; PMID 25595739, 26278388, 24262277, 20007851
- NR3C1: ExTRI2 (5 up, 1 down); PMID 34265417, 28923345
- CSPG4: ExTRI2; PMID 31938060
- PDGFRB: ExTRI2; PMID 34270373
- COL2A1: ExTRI2 (5 up, 1 down); PMID 23873758, 28035358, 35416346
- CAT: ExTRI2 (24 up, 2 down); PMID 18485895, 24565075, 34757082, 37304466, 20139070, 33989758, 26679105, 29178516 and 17 more
- BUB3: ExTRI2 (2 up, 0 down); PMID 24743044
- PPARD: ExTRI2 (2 up, 0 down); PMID 27422605, 27736732
- PTCH1: ExTRI2; PMID 28957797
- HK2: ExTRI2; PMID 37195614, 35714482, 36108437
- NEUROD1: ExTRI2; PMID 16154098
- PPARGC1B (PPARG coactivator 1 beta): ExTRI2 (2 up, 0 down); PMID 21212096, 20693263
- STAT6: ExTRI2 (2 up, 0 down); PMID 34103440
- MIR17HG: ExTRI2 (2 up, 0 down); PMID 31290724
- CYP46A1: ExTRI2; PMID 34600072
- ABCG2: ExTRI2 (4 up, 1 down); PMID 28383763, 27022940, 17936707
- DEFB4A: ExTRI2 (6 up, 0 down); PMID 24894820, 22000456
- PBX1: ExTRI2; PMID 30595481
- TIMP1: ExTRI2 (2 up, 2 down); PMID 29179491, 24039251, 25270204
- VEGFA: ExTRI2 (20 up, 6 down); PMID 29621765, 22275802, 36039087, 34808462, 25979359, 34696659, 32776826, 30452596 and 15 more
- BNIP3: ExTRI2; PMID 27564107
- LIN28A: ExTRI2, TRRUST; PMID 24631505, 36322362, 25500546
- PRKAA1: ExTRI2 (10 up, 2 down); PMID 21241768, 33037751, 34711685, 36008973, 28393364, 26219912, 20203304, 31491460 and 8 more
- RAB7A (RAB7A, member RAS oncogene family): ExTRI2 (5 up, 0 down); PMID 27564107, 24889822, 34454165, 20947830, 36429130, 26741505
- TERT: ExTRI2, TRRUST, GOA (9 up, 2 down); PMID 24416313, 12837246, 22197555, 32421926, 24917814, 25500546, 37579952, 35961209 and 2 more
- PER1 (period circadian regulator 1): TRRUST; PMID 22149272
- ALPP: ExTRI2; PMID 32248286
- PRDM9: ExTRI2; PMID 29963979
- ABCC1: ExTRI2; PMID 29808798, 28417539
- C1QTNF1: ExTRI2; PMID 34259031
- LEP: ExTRI2; PMID 23628454, 33854178, 37373917
- CCNB1: ExTRI2; PMID 32878301, 30368232, 31587155
- FBP2: ExTRI2 (2 up, 0 down); PMID 19549853
- MAP2K3 (mitogen-activated protein kinase kinase 3): ExTRI2 (2 up, 0 down); PMID 26824501
- APOE: ExTRI2 (2 up, 0 down); PMID 34600072, 37142180
- CCL22: ExTRI2; PMID 28966618
- NEUROG3: ExTRI2; PMID 31400234
- PCNA: ExTRI2 (5 up, 0 down); PMID 30026098, 25646749, 28425936, 18676681, 25956474
- SMPD1: ExTRI2; PMID 34042046
- INSL4: ExTRI2; PMID 37661175
- TFAP2A: ExTRI2; PMID 37598852
- SOD1: ExTRI2 (4 up, 1 down); PMID 27131779, 35688305, 34368883, 28331525, 33683504, 29782856
- MEF2C: GOA; PMID 25526086
- MAP3K11: ExTRI2; PMID 30810622
- GNRH1: ExTRI2 (3 up, 0 down); PMID 25545407
- RAC1 (Rac family small GTPase 1): ExTRI2; PMID 27109029, 34456745, 24362520
- SSRP1: ExTRI2; PMID 35844005
- TOMM20: ExTRI2; PMID 36534294, 36139815
- TAGLN: ExTRI2, GOA (3 up, 0 down); PMID 25526086, 28419207
- KLF15: ExTRI2; PMID 35738524
- CDK5: ExTRI2; PMID 29870523
- FOXO3: ExTRI2, TRRUST (36 up, 27 down); PMID 17558024, 21841822, 30258927, 26584282, 29223039, 21677689, 27181414, 36321482 and 66 more
- NOS3: ExTRI2 (34 up, 5 down); PMID 30125963, 34630130, 33924243, 22238626, 26346823, 31572218, 23583951, 22987017 and 39 more
- APOM: ExTRI2; PMID 32544390
- ESRRA: ExTRI2 (3 up, 0 down); PMID 23209300, 23090186, 28841353, 20484414
- SELL: ExTRI2; PMID 24270983
- NAMPT: ExTRI2 (5 up, 3 down); PMID 28090296, 19286518, 28915567, 23315983, 9193733, 28254441, 29104634, 22844791 and 5 more
- CAV1: ExTRI2 (8 up, 2 down); PMID 28181559, 37336147, 28394317, 36497176, 31852248, 32733649
- PDX1: ExTRI2 (5 up, 1 down); PMID 24163589, 31993545, 24330680, 28493611
- NFE2L2: ExTRI2 (49 up, 5 down); PMID 34829709, 30040951, 37433399, 31865720, 27131779, 38054576, 32695008, 34774993 and 51 more
- LANCL1: ExTRI2; PMID 34098144
- CLU: ExTRI2; PMID 31183612
- ZEB1: ExTRI2; PMID 22249256, 28214851
- KDR: ExTRI2 (6 up, 3 down); PMID 24764313, 30452596, 24312656, 25239805, 25341895, 26174951, 35297474
- SYP: ExTRI2 (2 up, 0 down); PMID 30716615, 37162725, 36183792
- NRGN: ExTRI2; PMID 30471862
- MYOCD (myocardin): GOA; PMID 25526086
- NANOG (Nanog homeobox): ExTRI2 (4 up, 1 down); PMID 18371449, 20631301, 25500546, 23029150, 35204824
- KAT7: ExTRI2; PMID 36322781
- CHRNA7: ExTRI2 (2 up, 0 down); PMID 32003755
- FLT1: ExTRI2; PMID 25239805
- RGN: ExTRI2 (2 up, 0 down); PMID 37940580, 35740104
- RAB7B: ExTRI2 (6 up, 1 down); PMID 31450612, 37087591, 37293593
- ATL1: ExTRI2; PMID 35855863
- ACACA: ExTRI2 (4 up, 0 down); PMID 23480676, 24331693, 19720090, 32106265
- PSEN2: ExTRI2; PMID 29383100
- SLC16A2: ExTRI2; PMID 35222046
- PTK2B: ExTRI2 (2 up, 0 down); PMID 23075935, 21241768, 21722091
- ADIPOR1: ExTRI2; PMID 22562959
- HCRTR2: ExTRI2; PMID 24011076
- ANXA3: ExTRI2 (5 up, 0 down); PMID 26872534, 35305383, 35244516, 35281931
- NAT1: ExTRI2; PMID 35153780
- PML: ExTRI2 (3 up, 0 down); PMID 20577263
- GLP1R: ExTRI2; PMID 28493611
- EPAS1: ExTRI2 (3 up, 6 down); PMID 33758176, 24423936, 37086098, 21106753, 19498162, 22275802
- FGF2: ExTRI2 (2 up, 0 down); PMID 25034794, 22703651
- ACD: ExTRI2; PMID 21527554
- XRCC6: ExTRI2; PMID 22207735, 35318613, 32630842, 27384990, 23339850
- ERG (ETS transcription factor ERG): ExTRI2; PMID 26988912
- JUND: ExTRI2; PMID 18676681
- CCR7: ExTRI2; PMID 23652462
- SLC26A4 (solute carrier family 26 member 4): ExTRI2; PMID 35222046
- MAPK1: ExTRI2 (4 up, 1 down); PMID 28356158, 33205668, 21697093, 23199342, 26864795
- BUB1B: ExTRI2 (3 up, 0 down); PMID 24743044, 35639235
- TAL1: ExTRI2; PMID 22773876
- CPT1B: ExTRI2; PMID 35495939
- CYP4A11: ExTRI2; PMID 24496310
- CDH5: ExTRI2 (2 up, 1 down); PMID 31351433, 29363137, 25659903
- TET2: ExTRI2; PMID 30146412
- NTRK2: ExTRI2; PMID 37704750
- SLC10A2: ExTRI2; PMID 24389307
- ABCC2: ExTRI2 (4 up, 0 down); PMID 23763570, 23725046
- FZD7: ExTRI2 (2 up, 0 down); PMID 24897117
- IL10: ExTRI2 (7 up, 2 down); PMID 31618623, 34101754, 28966618, 36244543, 17709531, 27878231, 35996683, 34296298
- NR1H2: ExTRI2; PMID 19697157, 23305113
- BMI1: ExTRI2; PMID 30690778
- GYPA: ExTRI2; PMID 27086164
- TXN: ExTRI2 (4 up, 0 down); PMID 21060073, 27255945, 31677062, 28146117
- GLO1: ExTRI2; PMID 31480513
- STAT2: ExTRI2 (2 up, 0 down); PMID 28440504, 38186314
- SLC5A5: ExTRI2; PMID 35222046
- XPC (XPC complex subunit, DNA damage recognition and repair factor): ExTRI2, TRRUST (3 up, 1 down); PMID 21149730, 26404324
- IGF2R: ExTRI2 (2 up, 1 down); PMID 31211784, 28473244
- TAT: ExTRI2 (4 up, 0 down); PMID 15719057, 20506278
- PRKAB1: ExTRI2 (6 up, 0 down); PMID 33907836, 31276230, 23578622, 37187128, 34484410, 23349077, 19071085
- DLG4: ExTRI2; PMID 30716615, 29870523
- ABCB6: ExTRI2; PMID 17936707
- AHR: ExTRI2; PMID 25445829
- ABCB1: ExTRI2, TRRUST, SIGNOR (10 up, 4 down); PMID 20713551, 16288004, 19047049, 33570057, 26416354, 24220725
- CIDEA: ExTRI2; PMID 30290274
- CRY1: ExTRI2; PMID 18662546
- GCK: ExTRI2; PMID 26201784
- DMP1: ExTRI2; PMID 22703651
- NQO1: ExTRI2, TRRUST (11 up, 2 down); PMID 20623181, 34234670, 34881386, 34774993, 37503724, 37640247, 37302369, 36578580 and 4 more
- LMNB1: ExTRI2; PMID 36497176
- PRRX1: ExTRI2 (2 up, 1 down); PMID 29932801, 30038266
- SRF: GOA; PMID 25526086
- CS: ExTRI2; PMID 20616029
- MDM2: ExTRI2; PMID 33727672, 29118980
- NNMT: ExTRI2; PMID 35387964
- TSC2: ExTRI2 (2 up, 1 down); PMID 34838715, 31599935, 37670386
- MYCN: ExTRI2; PMID 21698133
- MAP1LC3B: ExTRI2; PMID 33643568
- SCGN: ExTRI2; PMID 23430976
- FOXM1: ExTRI2; PMID 27345396, 30998645
- ATM (ATM serine/threonine kinase): ExTRI2; PMID 32402066
- GPX4: ExTRI2 (8 up, 0 down); PMID 35855863, 37030624, 36641129, 36184790, 35273493, 34712381, 38147776, 37487007
- EIF4EBP1: ExTRI2; PMID 23248098, 24025686
- MMP28: ExTRI2; PMID 35989499
- TGFBR1: ExTRI2; PMID 31351433
- CRIPTO3: ExTRI2; PMID 25500546
- THBD: ExTRI2; PMID 34638626
- CYC1: ExTRI2; PMID 30873124
- DSPP: ExTRI2; PMID 22703651
- CPT2: ExTRI2 (2 up, 0 down); PMID 35495939
- CDK6: ExTRI2 (2 up, 0 down); PMID 26466808, 26530275
- SOX2: ExTRI2 (4 up, 0 down); PMID 36086922, 27312708, 25132403, 35204824
- MRC1 (mannose receptor C-type 1): ExTRI2; PMID 28966618
- MIR223: ExTRI2 (2 up, 0 down); PMID 34510484, 34239357
- PNPLA2 (patatin like domain 2, triacylglycerol lipase): ExTRI2 (3 up, 0 down); PMID 23296834, 21743036, 37144119, 29574225, 33529717
- CYP24A1: ExTRI2; PMID 28636886
- NRF1: ExTRI2 (7 up, 0 down); PMID 33395186, 18599449, 30641770, 33600904, 35360200, 19500359, 31800607, 29030114 and 1 more
- SLC2A2: ExTRI2 (2 up, 0 down); PMID 30324491
- SIRT6: ExTRI2 (3 up, 0 down); PMID 28477980, 34175838, 20816089, 25320180
- MYOG: ExTRI2 (2 up, 0 down); PMID 22773876, 34502418
- G6PC1: ExTRI2 (8 up, 3 down); PMID 23922917, 21078299, 26201784, 21081708, 19549853, 23995837, 34738906, 24875183 and 1 more
- FMR1: ExTRI2; PMID 18369442
- ABCA13: ExTRI2; PMID 33770194
- CDH2: ExTRI2 (2 up, 0 down); PMID 26847404, 35029291
- GNAI3: ExTRI2; PMID 34270373
- IDH2: ExTRI2; PMID 29149454, 36403480
- ACE2 (angiotensin converting enzyme 2): ExTRI2 (7 up, 2 down); PMID 24147777, 38183511, 28935757, 33631165, 31387171, 33685230, 37608279, 36669534
- OCLN: ExTRI2 (3 up, 0 down); PMID 31636473, 22796440, 32324317
- PGF: ExTRI2 (2 up, 0 down); PMID 37966393
- IFNA1: ExTRI2 (2 up, 0 down); PMID 31548332
- BECN1: ExTRI2 (13 up, 8 down); PMID 35606613, 29467553, 35251333, 33437385, 35889833, 34711685, 33391046, 34273848 and 17 more
- TJP1: ExTRI2 (2 up, 1 down); PMID 35958178, 32657204, 31636473, 32324317
- B3GAT2: ExTRI2; PMID 32446397
- GAP43 (growth associated protein 43): ExTRI2; PMID 37162725
- ATG5 (autophagy related 5): ExTRI2 (3 up, 2 down); PMID 26872534, 32528730, 30840871, 18296641, 34454165, 30426321
- CXCL10: ExTRI2; PMID 27782173, 27764779
- TPO (thyroid peroxidase): ExTRI2; PMID 35222046
- ARG1: ExTRI2 (2 up, 0 down); PMID 29396144, 35996683
- DDAH1: ExTRI2; PMID 37423418, 25701782, 24764313
- DDAH2: ExTRI2 (3 up, 0 down); PMID 23430976, 24764313, 25701782
- PDK4: ExTRI2, NTNU Curated (4 up, 2 down); PMID 21081708, 19690166, 26243517, 23209300, 25612477, 27525514, 21609322
- IRS1: ExTRI2 (3 up, 1 down); PMID 23457303, 33576435, 29524414, 28063949
- BCL2L1: ExTRI2 (5 up, 4 down); PMID 21060073, 18676681, 19047049, 21074897, 26059423, 35840944, 24675460, 20697895 and 1 more
- DLG1: ExTRI2 (2 up, 0 down); PMID 21232033
- IVL (involucrin): ExTRI2; PMID 33152110
- KL: ExTRI2 (2 up, 0 down); PMID 32942691, 24911970
- DCN: ExTRI2; PMID 32072402
- MSRA: ExTRI2 (4 up, 0 down); PMID 36233020, 28962208, 23022493
- PDK1: ExTRI2 (2 up, 0 down); PMID 21775285, 34758863
- SMAD2: ExTRI2; PMID 32790210
- NPHS1: ExTRI2; PMID 29566363
- SLC2A4: ExTRI2 (6 up, 1 down); PMID 31524229, 29070096, 28251652, 23292098, 36160420, 37730113, 34738906, 28063949 and 3 more
- ANGPT1: ExTRI2; PMID 25034794
- MAFA: ExTRI2 (2 up, 0 down); PMID 16154098, 22968147
- HSPB1: ExTRI2; PMID 25608526
- CYBB: ExTRI2 (3 up, 1 down); PMID 34829709, 37277492, 37077409, 33325044
- ELOVL3: ExTRI2; PMID 30290274
- AKT1: ExTRI2 (30 up, 12 down); PMID 31693862, 32001264, 27357961, 30954556, 24446434, 31276230, 21083429, 29896286 and 33 more
- RORC: ExTRI2; PMID 28445726
- CTTN: ExTRI2; PMID 20179424, 18850005, 36097021, 23702379, 27758765
- GADD45G: ExTRI2, NTNU Curated (2 up, 0 down); PMID 23681230
- RUNX3: ExTRI2; PMID 36476345
- NAT10: ExTRI2 (2 up, 0 down); PMID 37277492
- ANGPTL8: ExTRI2; PMID 25563725
- HBG1: ExTRI2; PMID 28776729
- RB1: ExTRI2; PMID 33935952
- CPT1A: ExTRI2 (6 up, 2 down); PMID 23209300, 27287961, 33600859, 29911994, 23480676, 24875183, 37219362, 24331693
- AQP2: ExTRI2 (3 up, 0 down); PMID 27980322, 37232072
- CSF3: ExTRI2; PMID 19182797
- MBP: ExTRI2; PMID 37812361
- EPO: ExTRI2 (6 up, 0 down); PMID 22275802, 19498162, 37086098, 31831169, 22773876
- MAP1LC3A: ExTRI2 (17 up, 2 down); PMID 35251333, 33986859, 31102754, 35106540, 31938100, 34711685, 33391046, 34273848 and 12 more
- MFN1: ExTRI2 (3 up, 1 down); PMID 8681190, 28669827
- ADIPOQ: ExTRI2 (19 up, 1 down); PMID 28122026, 17090532, 25233986, 23439372, 20228935, 24199159, 23024708, 17452443 and 18 more
- ACAN: ExTRI2, TRRUST, SIGNOR (7 up, 3 down); PMID 21337390, 33577016, 22152608, 35416346, 33683504, 23127402, 23587642, 35109750
- TFAM: ExTRI2 (5 up, 0 down); PMID 8681190, 26275361, 28339017, 29030114, 35909530, 30873124, 31800607, 37632551
- NTF3: ExTRI2; PMID 37704750
- ABCG1: ExTRI2 (3 up, 0 down); PMID 23652462, 33770194, 27365310
- NGF: ExTRI2; PMID 34959841
- KRT10: ExTRI2; PMID 33152110, 27453822
- MMP14: ExTRI2 (6 up, 0 down); PMID 24136919, 30452596
- SIRT3: ExTRI2 (8 up, 6 down); PMID 28965081, 33668369, 27925196, 25404738, 25782776, 37256428, 35109721, 31877320 and 8 more
- PMCH: ExTRI2; PMID 30019499
- AKAP6: ExTRI2; PMID 25484077
- IL23A: ExTRI2 (3 up, 0 down); PMID 22683003, 16054100, 35991005
- PDYN: ExTRI2; PMID 30503815, 30019499
- BDNF: ExTRI2 (27 up, 4 down); PMID 30692222, 33206628, 32148659, 22677942, 36039087, 30716615, 29715537, 36747753 and 19 more
- AASS: ExTRI2; PMID 23293585
- AURKC: ExTRI2; PMID 31881009
- MIR132: ExTRI2; PMID 28655643
- IGFBP2: ExTRI2 (2 up, 0 down); PMID 27009398
- POU5F1: ExTRI2; PMID 27732856, 25500546
- LIPE: ExTRI2; PMID 33529717
- ABCA1: ExTRI2 (12 up, 0 down); PMID 17936707, 36206595, 29787963, 26102194, 29174964, 27522963, 34780888, 31146527 and 3 more
- RPS19BP1: ExTRI2; PMID 17964266
- NLRX1: ExTRI2; PMID 35676781
- ATP6V1A (ATPase H+ transporting V1 subunit A): ExTRI2 (3 up, 0 down); PMID 36990198, 36322753
- NR1H4: ExTRI2 (4 up, 2 down); PMID 27818225, 22290433, 27639250, 19883617, 23834033, 30229970, 33675775, 34899349 and 2 more
- GATA4: ExTRI2; PMID 22773876
- ALOX15: ExTRI2; PMID 30121911
- RARRES1: ExTRI2; PMID 28678839
- CD74: ExTRI2 (2 up, 0 down); PMID 37796743
- CXCL12: ExTRI2 (3 up, 1 down); PMID 34847407, 26053177, 32771925
- FOSL1: ExTRI2; PMID 26975631, 29305863
- MARK1: ExTRI2; PMID 18687677
- NFAT5: ExTRI2; PMID 28915567
- STK11: ExTRI2 (10 up, 8 down); PMID 27181414, 26804254, 27494711, 37959727, 29302794, 37221017, 30471424, 24241058 and 8 more
- CREB1: ExTRI2 (5 up, 3 down); PMID 29715537, 27600946, 31138987, 28962864, 23292070, 27131751, 25645685, 20622856 and 3 more
- UTRN: ExTRI2 (4 up, 0 down); PMID 25032964, 30381241, 28188344, 26257862
- ARID5B: ExTRI2; PMID 35416346
- MCF2L: ExTRI2; PMID 24389307
- SMPDL3B: ExTRI2; PMID 34042046
- THBS1: ExTRI2; PMID 25034794
- MAOA: ExTRI2 (8 up, 2 down); PMID 22169038, 24244526, 36194488, 31348967, 28948423, 29163009, 37931668, 31421827 and 2 more
- MT1X: ExTRI2; PMID 20228935
- SOD2: ExTRI2, SIGNOR (30 up, 7 down); PMID 20089851, 25368096, 20971845, 25333348, 31688999, 23536361, 37304466, 26679105 and 28 more
- NR1H3 (nuclear receptor subfamily 1 group H member 3): ExTRI2 (5 up, 1 down); PMID 36206595, 37186895, 25661920, 26102194, 23305113, 23652462, 27365310, 22984430
- KCNA5: ExTRI2; PMID 25447406
- PPARA: ExTRI2 (14 up, 8 down); PMID 22982377, 37186895, 19356714, 30290274, 35419389, 26098879, 33600859, 32476787 and 17 more
- TRIB1: ExTRI2; PMID 23922917
- CDK4 (cyclin dependent kinase 4): ExTRI2 (3 up, 0 down); PMID 34270373, 25956474, 26530275
- KDM1A: ExTRI2; PMID 29259010
- FCGR2B: ExTRI2; PMID 28960214
- PRDM16: ExTRI2 (6 up, 1 down); PMID 30290274, 25182532, 30873124, 31735033
- CRTC1: ExTRI2 (3 up, 0 down); PMID 22179316, 28429887
